Regulon: AzrR regulon
Species: Shewanella baltica OS155
Database: RegPrecise 3
Biological process: Superoxide stress response
Effector: Paraquat
Regulator family: [Other]
Regulator locus tag: Sbal_1011
Regulog: AzrR - Shewanellaceae
Regulator type: Transcription factor
Regulation mode: repressor
Size: 3 genes in 2 operons
Method: comparative genomics reconstruction; positions are relative to the first gene's start codon

Regulated operons:
- azrR. Sites: CTTTATTTAATCTTGTAAAG at -105 (score 6.5); GTTTATTTAATCTATTAAAG at -67 (score 5.4). Genes: azrR (Sbal_1011): putative transcriptional regulator of azoreductase, AsnC family.
- azr-SO3586. Sites: CTTTAATAGATTAAATAAAC at -100 (score 5.4); CTTTACAAGATTAAATAAAG at -62 (score 6.5). Genes: azr (Sbal_1010): NADPH-dependent FMN reductase; SO3586 (Sbal_1009): Glyoxalase family protein.
